L-tyrosine degradation I

Organisms with evidence: Aspergillus fumigatus, Aspergillus nidulans, Homo sapiens, Pseudomonas aeruginosa, Pseudomonas fluorescens, Pseudomonas putida, Pseudomonas sp. P.J. 874, Vibrio cholerae, Vibrio cholerae O1
Source: MetaCyc

Identifier: TYRFUMCAT-PWY
Synonyms: tyrosine fumarate catabolism
Pathway class: L-tyrosine Degradation
Expected taxonomic range: Pseudomonadota; Fungi; Mammalia
References: PMID 15262943, 20216, 15157070, 11472920, 8071207, 7568087, 7673153, 8206994, 15581571, 11567547, 9734339, 19028908, 931949, 15933030, 15803651

Summary:
This pathway of L-tyrosine degradation has been characterized in mammals, some bacteria, and the fungi Aspergillus nidulans and Aspergillus fumigatus [PMID 9734339, 7568087, 15262943, 19028908] and reviewed in [PMID 15581571] and [PMID 11567547]. L-Phenylalanine degradation shares this pathway after its initial hydroxylation to L-tyrosine (see MetaCyc pathway L-phenylalanine degradation I (aerobic)). Aspergillus nidulans also degrades phenylacetate via 2-hydroxyphenylacetate to homogentisate using this pathway [PMID 7673153]. The pathway ends in intermediates of central metabolism, as indicated by the pathway links. Deficiencies of enzymes in this pathway have been associated with several human genetic disorders (as indicated in the comments for the individual enzymes in this pathway). Homogentisate is a central intermediate. In addition to being further catabolized, it can also be a biosynthetic precursor for melanins (in [PMID 8071207]), and is used by higher plants in the biosynthesis of plastoquinone and tocopherols (in [PMID 15157070] and reviewed in [PMID 15581571]) (see MetaCyc pathways plastoquinol-9 biosynthesis I and vitamin E biosynthesis (tocopherols)).

This pathway does not occur in Escherichia coli and Salmonella, which cannot utilize L-tyrosine as a carbon and energy source (McFall, E. and Newman E. G. in [Neidhardt87]). The pathway is also lacking in the yeast Saccharomyces cerevisiae which uses a limited number of carbon sources for growth, but can use most amino acids as sole nitrogen source (in [PMID 15933030]) (see MetaCyc pathways L-phenylalanine degradation II (anaerobic) and L-phenylalanine degradation III).

A variation of this pathway has been reported in some Gram positive bacteria that can degrade L-tyrosine via 2,5-dihydroxyphenylacetate (homoprotocatechuate), rather than homogentisate, to pyruvate and succinate [PMID 931949, 20216]. Another variation has been shown in the gram positive bacterium Nocardia sp. 239 which can degrade L-tyrosine to homogentisate via p-hydroxyphenylpyruvate, p-hydroxyphenylacetaldehyde, and p-hydroxyphenylacetate. D- and L-phenylalanine were similarly degraded by this organism via the corresponding non-hydroxylated compounds [deBoer88a]. There is also evidence that the yeast Yarrowia lipolytica can degrade tyrosine to homogentisate through these intermediates [PMID 11472920]. Among the archaea, however, there is little information regarding aromatic amino acid degradation, even in the well studied hyperthermophile Pyrococcus furiosus (in [PMID 15803651]), although a preliminary pathway has been proposed [PMID 8206994].

Reaction steps:
1. L-tyrosine + 2-oxoglutarate <=> 3-(4-hydroxyphenyl)pyruvate + L-glutamate (EC 2.6.1.1, 2.6.1.57, 2.6.1.5, 2.6.1.27; TYROSINE-AMINOTRANSFERASE-RXN)
   enzyme: tyrosine aminotransferase [Prunella vulgaris], encoded by tat (A0A0U1ZFM1); cofactors: pyridoxal 5'-phosphate; located in cytosol
   enzyme: L-tyrosine transaminase, gene not recorded; activated by pyridoxal 5'-phosphate
   enzyme: L-tyrosine:2-oxoglutarate aminotransferase [Saccharomyces cerevisiae], encoded by ARO8 (YGL202W); cofactors: pyridoxal 5'-phosphate
   enzyme: L-tyrosine:2-oxoglutarate aminotransferase [Tapinella panuoides], encoded by atrD (B7STY2)
   enzyme: tyrosine aminotransferase [Pseudomonas aeruginosa], encoded by phhC (PA0870)
   enzyme: L-tyrosine:2-oxoglutarate aminotransferase [Saccharomyces cerevisiae], encoded by ARO9 (YHR137W)
   enzyme: L-tyrosine:2-oxoglutarate aminotransferase [Arabidopsis thaliana], encoded by TAA1 (At1g70560); located in cytoplasm
   enzyme: tyrosine aminotransferase, gene not recorded (protein subunit TAT 2); inhibited by α-aminooxy-β-phenylpropionate, (R)-3-(3,4-dihydroxyphenyl)lactate, carboxymethoxylamine
   enzyme: tyrosine aminotransferase [Homo sapiens], encoded by TAT (P17735); cofactors: pyridoxal 5'-phosphate
   enzyme: tyrosine aminotransferase [Rattus norvegicus], encoded by Tat (P04694); cofactors: pyridoxal 5'-phosphate
   enzyme: tyrosine aminotransferase [Escherichia coli], encoded by aspC (b0928); located in cytosol
   enzyme: tyrosine aminotransferase [Escherichia coli], encoded by tyrB (b4054); cofactors: pyridoxal 5'-phosphate; inhibited by 3-methyl-2-oxobutanoate, L-leucine, L-tyrosine; located in cytosol
   enzyme: tyrosine aminotransferase, gene not recorded (protein subunits of TAT1); inhibited by (R)-3-(3,4-dihydroxyphenyl)lactate, α-aminooxy-β-phenylpropionate, carboxymethoxylamine
   enzyme: tyrosine aminotransferase [Bacillus subtilis], encoded by aroJ
2. 3-(4-hydroxyphenyl)pyruvate + oxygen => CO2 + homogentisate (EC 1.13.11.27; 4-HYDROXYPHENYLPYRUVATE-DIOXYGENASE-RXN)
   enzyme: 4-hydroxyphenylpyruvate dioxygenase [Pseudomonas sp. P.J. 874], encoded by hpd (P80064); cofactors: Fe2+; inhibited by (2,6-difluoro-4-hydroxyphenyl)pyruvate (competitive)
   enzyme: 4-hydroxyphenylpyruvate dioxygenase [Homo sapiens], encoded by HPD (P32754); cofactors: Fe2+, L-ascorbate
   enzyme: 4-hydroxyphenylpyruvate dioxygenase, gene not recorded; cofactors: Fe2+, L-ascorbate; inhibited by sulcotrione
   enzyme: 4-hydroxyphenylpyruvate dioxygenase [Synechocystis sp. PCC 6803], encoded by slr0090
   enzyme: 4-hydroxyphenylpyruvate dioxygenase [Arabidopsis thaliana], encoded by PDS1
3. oxygen + homogentisate => H+ + 4-maleyl-acetoacetate (EC 1.13.11.5; HOMOGENTISATE-12-DIOXYGENASE-RXN)
   enzyme: homogentisate 1,2-dioxygenase [Homo sapiens], encoded by HGD (Q93099); cofactors: Fe2+
   enzyme: homogentisate dioxygenase [Emericella nidulans], encoded by hmgA (AN1897)
   enzyme: homogentisate oxygenase [Pseudomonas fluorescens], encoded by hmgA
4. 4-maleyl-acetoacetate => 4-fumaryl-acetoacetate (EC 5.2.1.2; MALEYLACETOACETATE-ISOMERASE-RXN)
   enzyme: maleylacetoacetate isomerase, gene not recorded; cofactors: glutathione; inhibited by N-ethylmaleimide, S-methylglutathione (competitive), glutathione disulfide (competitive), iodoacetate
   enzyme: maleylacetoacetate isomerase [Emericella nidulans], encoded by maiA (AN1895); cofactors: glutathione
   enzyme: maleylacetoacetate isomerase [Homo sapiens], encoded by GSTZ1 (O43708); cofactors: glutathione; located in cytoplasm
5. 4-fumaryl-acetoacetate + H2O => fumarate + acetoacetate + H+ (EC 3.7.1.2; FUMARYLACETOACETASE-RXN)
   enzyme: fumarylacetoacetate hydrolase [Homo sapiens], encoded by FAH (P16930)
   enzyme: fumarylacetoacetate hydrolase [Emericella nidulans], encoded by fahA (AN1896)

Genes (21): tat, ARO8, atrD, phhC, ARO9, TAA1, TAT, Tat, aspC, tyrB, aroJ, hpd, HPD, slr0090, PDS1, HGD, hmgA, maiA, GSTZ1, FAH, fahA
